MNXR152260: UDPglucose:D-glucose-6-phosphate 1-alpha-D-glucosyltransferase

Reaction: UDP (MNXM1102128) + H(+) (MNXM1) + alpha,alpha-trehalose 6-phosphate (MNXM448) = alpha-D-glucose 6-phosphate (MNXM1105855) + UDP-alpha-D-glucose (MNXM1364019)
Mass and charge balanced.
Compounds:
- UDP (MNXM1102128; chebi:58223), C9H11N2O12P2, charge -3, SMILES O=C1C=CN([C@@H]2O[C@H](COP(=O)([O-])OP(=O)([O-])[O-])[C@@H](O)[C@H]2O)C(=O)N1
- H(+) (MNXM1; mnx:PROTON), H, charge 1, SMILES [H+]
- alpha,alpha-trehalose 6-phosphate (MNXM448; chebi:58429), C12H21O14P, charge -2, SMILES O=P([O-])([O-])OC[C@H]1O[C@H](O[C@H]2O[C@H](CO)[C@@H](O)[C@H](O)[C@H]2O)[C@H](O)[C@@H](O)[C@@H]1O
- alpha-D-glucose 6-phosphate (MNXM1105855; chebi:58225), C6H11O9P, charge -2, SMILES O=P([O-])([O-])OC[C@H]1O[C@H](O)[C@H](O)[C@@H](O)[C@@H]1O
- UDP-alpha-D-glucose (MNXM1364019; chebi:58885), C15H22N2O17P2, charge -2, SMILES O=C1C=CN([C@@H]2O[C@H](COP(=O)([O-])OP(=O)([O-])O[C@H]3O[C@H](CO)[C@@H](O)[C@H](O)[C@H]3O)[C@@H](O)[C@H]2O)C(=O)N1
EC numbers: 2.4.1.15 (alpha,alpha-trehalose-phosphate synthase (UDP-forming))

The same reaction in each source database:
- BiGG UG6PGT (UDPglucose:D-glucose-6-phosphate 1-alpha-D-glucosyltransferase): H+ + Alpha,alpha'-Trehalose 6-phosphate + UDP C9H11N2O12P2 = UDPglucose + Alpha-D-glucose 6 phosphate
- BiGG UG6PGTn (UDPglucose:D-glucose-6-phosphate 1-alpha-D-glucosyltransferase, nucleus): H+ + UDP C9H11N2O12P2 + Alpha,alpha'-Trehalose 6-phosphate = Alpha-D-glucose 6 phosphate + UDPglucose
- KEGG R02737 (UDPglucose:D-glucose-6-phosphate 1-alpha-D-glucosyltransferase): UDP-glucose + alpha-D-Glucose 6-phosphate <=> UDP + alpha,alpha'-Trehalose 6-phosphate
- ModelSEED rxn15362 (UDPglucose:D-glucose-6-phosphate 1-alpha-D-glucosyltransferase; R02737; Transglucosylase; Trehalose-6-phosphate synthase; Trehalose-6-phosphate synthetase; Trehalose-phosphate synthase; Trehalose-phosphate synthetase; Trehalosephosphate-UDP glucosyltransferase; UDP-glucose-glucose-phosphate glucosyltransferase; UDP-glucose-glucosephosphate glucosyltransferase; UDP-glucose:D-glucose-6-phosphate 1-alpha-D-glucosyltransferase; alpha,alpha-trehalose phosphate synthase (UDP-forming); alpha,alpha-trehalose-phosphate synthase (UDP-forming); phosphotrehalose-uridine diphosphate transglucosylase; trehalose 6-phosphate synthase; trehalose 6-phosphate synthetase; trehalose phosphate synthase; trehalose phosphate synthetase; trehalose phosphate-uridine diphosphate glucosyltransferase; trehalose-P synthetase; trehalosephosphate-UDP glucosyltransferase; uridine diphosphoglucose phosphate glucosyltransferase): UDP-glucose + alpha-D-Glucose 6-phosphate = UDP + Trehalose 6-phosphate
- ModelSEED rxn27383 (alpha,alpha-trehalose phosphate synthase (UDP-forming); TREHALOSE6PSYN-RXN.c; Transglucosylase; Trehalose-6-phosphate synthase; Trehalose-6-phosphate synthetase; Trehalose-phosphate synthase; Trehalose-phosphate synthetase; Trehalosephosphate-UDP glucosyltransferase; UDP-glucose-glucose-phosphate glucosyltransferase; UDP-glucose-glucosephosphate glucosyltransferase; UDP-glucose:D-glucose-6-phosphate 1-alpha-D-glucosyltransferase; alpha,alpha-trehalose-phosphate synthase (UDP-forming); phosphotrehalose-uridine diphosphate transglucosylase; trehalose 6-phosphate synthase; trehalose 6-phosphate synthetase; trehalose phosphate synthase; trehalose phosphate synthetase; trehalose phosphate-uridine diphosphate glucosyltransferase; trehalose-P synthetase; trehalosephosphate-UDP glucosyltransferase; uridine diphosphoglucose phosphate glucosyltransferase): alpha-D-Glucose 6-phosphate + UDP-GLUCOSE = UDP + Trehalose 6-phosphate
- ModelSEED rxn29922 (UDP-glucose-glucosephosphate glucosyltransferase; TREHALOSE6PSYN-RXN.m; Transglucosylase; Trehalose-6-phosphate synthase; Trehalose-6-phosphate synthetase; Trehalose-phosphate synthase; Trehalose-phosphate synthetase; Trehalosephosphate-UDP glucosyltransferase; UDP-glucose-glucose-phosphate glucosyltransferase; UDP-glucose:D-glucose-6-phosphate 1-alpha-D-glucosyltransferase; alpha,alpha-trehalose phosphate synthase (UDP-forming); alpha,alpha-trehalose-phosphate synthase (UDP-forming); phosphotrehalose-uridine diphosphate transglucosylase; trehalose 6-phosphate synthase; trehalose 6-phosphate synthetase; trehalose phosphate synthase; trehalose phosphate synthetase; trehalose phosphate-uridine diphosphate glucosyltransferase; trehalose-P synthetase; trehalosephosphate-UDP glucosyltransferase; uridine diphosphoglucose phosphate glucosyltransferase): alpha-D-Glucose 6-phosphate + UDP-GLUCOSE = UDP + Trehalose 6-phosphate
- ModelSEED rxn29923 (UDP-glucose-glucosephosphate glucosyltransferase; TREHALOSE6PSYN-RXN.m.plantexp.CPD-12575; Transglucosylase; Trehalose-6-phosphate synthase; Trehalose-6-phosphate synthetase; Trehalose-phosphate synthase; Trehalose-phosphate synthetase; Trehalosephosphate-UDP glucosyltransferase; UDP-glucose-glucose-phosphate glucosyltransferase; UDP-glucose:D-glucose-6-phosphate 1-alpha-D-glucosyltransferase; UDPglucose:D-glucose-6-phosphate 1-alpha-D-glucosyltransferase; alpha,alpha-trehalose phosphate synthase (UDP-forming); alpha,alpha-trehalose-phosphate synthase (UDP-forming); phosphotrehalose-uridine diphosphate transglucosylase; trehalose 6-phosphate synthase; trehalose 6-phosphate synthetase; trehalose phosphate synthase; trehalose phosphate synthetase; trehalose phosphate-uridine diphosphate glucosyltransferase; trehalose-P synthetase; trehalosephosphate-UDP glucosyltransferase; uridine diphosphoglucose phosphate glucosyltransferase): UDP-glucose + alpha-D-Glucose 6-phosphate = UDP + Trehalose 6-phosphate
- ModelSEED rxn35505 (UDPglucose:D-glucose-6-phosphate 1-alpha-D-glucosyltransferase, nucleus; R_UG6PGTn; Transglucosylase; Trehalose-6-phosphate synthase; Trehalose-6-phosphate synthetase; Trehalose-phosphate synthase; Trehalose-phosphate synthetase; Trehalosephosphate-UDP glucosyltransferase; UDP-glucose-glucose-phosphate glucosyltransferase; UDP-glucose-glucosephosphate glucosyltransferase; UDP-glucose:D-glucose-6-phosphate 1-alpha-D-glucosyltransferase; UDPglucose:D-glucose-6-phosphate 1-alpha-D-glucosyltransferase; alpha,alpha-trehalose phosphate synthase (UDP-forming); alpha,alpha-trehalose-phosphate synthase (UDP-forming); phosphotrehalose-uridine diphosphate transglucosylase; trehalose 6-phosphate synthase; trehalose 6-phosphate synthetase; trehalose phosphate synthase; trehalose phosphate synthetase; trehalose phosphate-uridine diphosphate glucosyltransferase; trehalose-P synthetase; trehalosephosphate-UDP glucosyltransferase; uridine diphosphoglucose phosphate glucosyltransferase): UDP-glucose + alpha-D-Glucose 6-phosphate = UDP + Trehalose 6-phosphate
